MNXR189806: phosphatidylinositol-4,5-bisphosphate 3-kinase

Reaction: a 1,2-diacyl-sn-glycero-3-phospho-(1D-myo-inositol-3,4,5-trisphosphate) (MNXM1364143) + H(+) (MNXM1) + ADP (MNXM40333) = a 1,2-diacyl-sn-glycero-3-phospho-(1D-myo-inositol-4,5-bisphosphate) (MNXM1364195) + ATP (MNXM3)
Mass and charge balanced.
Compounds:
- a 1,2-diacyl-sn-glycero-3-phospho-(1D-myo-inositol-3,4,5-trisphosphate) (MNXM1364143; chebi:57836), C11H13O22P4*2, charge -7, SMILES [*]C(=O)OC[C@H](COP(=O)([O-])O[C@H]1[C@H](O)[C@@H](OP(=O)([O-])[O-])[C@H](OP(=O)([O-])[O-])[C@@H](OP(=O)([O-])[O-])[C@H]1O)OC([*])=O
- H(+) (MNXM1; mnx:PROTON), H, charge 1, SMILES [H+]
- ADP (MNXM40333; chebi:456216), C10H12N5O10P2, charge -3, SMILES NC1=NC=NC2=C1N=CN2[C@@H]1O[C@H](COP(=O)([O-])OP(=O)([O-])[O-])[C@@H](O)[C@H]1O
- a 1,2-diacyl-sn-glycero-3-phospho-(1D-myo-inositol-4,5-bisphosphate) (MNXM1364195; chebi:58456), C11H14O19P3*2, charge -5, SMILES [*]C(=O)OC[C@H](COP(=O)([O-])O[C@@H]1[C@H](O)[C@H](O)[C@@H](OP(=O)([O-])[O-])[C@H](OP(=O)([O-])[O-])[C@H]1O)OC([*])=O
- ATP (MNXM3; chebi:30616), C10H12N5O13P3, charge -4, SMILES NC1=NC=NC2=C1N=CN2[C@@H]1O[C@H](COP(=O)([O-])OP(=O)([O-])OP(=O)([O-])[O-])[C@@H](O)[C@H]1O
EC numbers: 2.7.1.153 (phosphatidylinositol-4,5-bisphosphate 3-kinase)

The same reaction in each source database:
- Rhea 21292: a 1,2-diacyl-sn-glycero-3-phospho-(1D-myo-inositol-4,5-bisphosphate) + ATP = a 1,2-diacyl-sn-glycero-3-phospho-(1D-myo-inositol-3,4,5-trisphosphate) + ADP + H(+)
